LINC01566 (Homo sapiens): relations recorded in Comparative Toxicogenomics Database

LINC01566 is affected by aflatoxin B1 [PMID 27153756].